# FOXK2 (forkhead box K2)

Organism: Homo sapiens
Source: CollecTRI2
Regulator class: DNA-binding transcription factor
Content: signed links from curated resources and from text mining of abstracts (ExTRI2); counts in brackets are statements of an increase or a decrease

Activated targets (10):
- IL2 (interleukin 2): ExTRI2, TRRUST, GOA, NTNU Curated (2 up, 0 down); PMID 16624804, 9065434, 12402362, 1339390
- ERN1 (endoplasmic reticulum to nucleus signaling 1): ExTRI2 (2 up, 0 down); PMID 35349489
- PDK1 (pyruvate dehydrogenase kinase 1): ExTRI2; PMID 37398114
- FOXO3 (forkhead box O3): ExTRI2 (2 up, 1 down); PMID 26344694, 35154454, 29540677
- ZEB1 (zinc finger E-box binding homeobox 1): ExTRI2; PMID 31281520
- VEGFA (vascular endothelial growth factor A): ExTRI2 (6 up, 0 down); PMID 34489549
- NUP62 (nucleoporin 62): ExTRI2; PMID 35154454
- HK2 (hexokinase 2): ExTRI2; PMID 30700909
- PFKFB3 (6-phosphofructo-2-kinase/fructose-2,6-biphosphatase 3): ExTRI2; PMID 37356282
- CCNE2 (cyclin E2): ExTRI2; PMID 37398114

Repressed targets (13):
- ULK1 (unc-51 like autophagy activating kinase 1): ExTRI2; PMID 35154454
- GADD45A (growth arrest and DNA damage inducible alpha): ExTRI2; PMID 25216324
- EGFR (epidermal growth factor receptor): ExTRI2 (1 up, 2 down); PMID 31281520, 29368368
- MAP1LC3A (microtubule associated protein 1 light chain 3 alpha): ExTRI2; PMID 35154454
- RPS6KB1 (ribosomal protein S6 kinase B1): ExTRI2; PMID 25216324
- PIK3C3 (phosphatidylinositol 3-kinase catalytic subunit type 3): ExTRI2; PMID 35154454
- PMAIP1 (phorbol-12-myristate-13-acetate-induced protein 1): ExTRI2; PMID 25216324
- CDK4 (cyclin dependent kinase 4): ExTRI2; PMID 28260088
- CCND1 (cyclin D1): ExTRI2; PMID 28260088
- BBC3 (BCL2 binding component 3): ExTRI2; PMID 25216324
- ESR1 (estrogen receptor 1): ExTRI2 (0 up, 3 down); PMID 37398114, 25740706
- ARNT (aryl hydrocarbon receptor nuclear translocator): ExTRI2; PMID 27773593
- EZH2 (enhancer of zeste 2 polycomb repressive complex 2 subunit): ExTRI2; PMID 27773593

Targets with no sign in the literature, given a positive sign by the database's default rules (2):
- BCL2 (BCL2 apoptosis regulator): ExTRI2; PMID 25216324
- SIN3A (SIN3 transcription regulator family member A): TRRUST; PMID 24748658
